Proposed hypothesis: Pink noise enhances memory consolidation by increasing SW-R probability and thus SO–SW-R coupling
Echoes of Pink Noise: A Hypothesized Mechanism for Enhancing Sleep-Dependent Memory Consolidation with Auditory Stimulation. Saied Sabaghypour, et al. Neuroscientist. 2026 Feb;32(1). PMC12812185, F2

Proposed hypothesis: Pink noise enhances memory consolidation by increasing SW-R probability and thus SO–SW-R coupling. (a) Closed-loop auditory stimulation with pink noise enhances memory consolidation via hippocampal–cortical coupling. SOs are detected during their up-state, and pink noise auditory feedback is delivered. The pink noise is processed through the hippocampal rapid auditory pathway, increasing the likelihood of SW-R generation in the hippocampus, a critical process for memory consolidation. SW-Rs synchronize with spindles, facilitating hippocampal–cortex communication. (b) A circuit-level representation of the proposed pink noise stimulation effect. Path number 1 indicates spontaneous SW-R activity in the hippocampus, which may be independently influenced by SO amplitude in the PFC. Pink noise is known to increase SO amplitude in the PFC (path number 2; e.g., Ngo et al. 2013) and—as proposed in this article—is hypothesized to facilitate SW-R generation in the hippocampus via the rapid auditory pathway (path number 3). Indirectly, there is also a possibility that increasing SO amplitude along with spindle activity might enhance SW-R generation (path number 4). (c) Illustration of the proposed effect of pink noise stimulation on increasing the probability of SW-R generation in the hippocampus. Hipp, hippocampus; PFC, prefrontal cortex; SO, slow oscillation; SW-R, sharp-wave ripple
